# Ech1, enoyl coenzyme A hydratase 1, peroxisomal (Mus musculus)

Lipid-related gene in the LIPID MAPS Proteome Database (LMP002895). Gene ID 51798. UniProt O35459.

Synonyms: AA617331
Alternate names: delta(3,5)-Delta(2,4)-dienoyl-CoA isomerase, mitochondrial; dienoyl-CoA isomerase; peroxisomal/mitochondrial dienoyl-CoA isomerase
Map Location: 7 A3 7
EC Number: 5.3.3.-
Function: Isomerization of 3-trans,5-cis-dienoyl-CoA to 2-trans,4- trans-dienoyl-CoA. {ECO:0000250}.
Pathway: Lipid metabolism; fatty acid beta-oxidation.
Similarity: Belongs to the enoyl-CoA hydratase/isomerase family. {ECO:0000305}.
Subcellular Location: Mitochondrion {ECO:0000250}. Peroxisome {ECO:0000250}.
Subunit: Homohexamer. {ECO:0000250}.
KEGG pathways: Peroxisome
GO function: isomerase activity (IEA)
GO process: fatty acid beta-oxidation (IEA)
GO component: extracellular vesicular exosome (IEA); mitochondrion (IDA); peroxisome (IEA)
Domains: ClpP/crotonase-like domain; Crontonase, C-terminal; Crotonase_core_superfam; Enoyl-CoA hydratase/isomerase, conserved site